Pathway: lipoprotein biosynthesis (signal peptide cleavage)
Organism: Cronobacter sakazakii (strain ATCC BAA-894) (Enterobacter sakazakii)

Class: Protein modification

Member: Lipoprotein signal peptidase, gene lspA (ESA_03311), UniProt A7MIM2, EC 3.4.23.36
  Release of signal peptides from bacterial membrane prolipoproteins. Hydrolyzes -Xaa-Yaa-Zaa-|-(S,diacylglyceryl)Cys-, in which Xaa is hydrophobic (preferably Leu), and Yaa (Ala or Ser) and Zaa (Gly or Ala) have small, neutral side chains.
  Location: Cell inner membrane; Multi-pass membrane protein
  Evidence for the pathway: by sequence model
